EC 4.2.2.1, hyaluronate lyase (SABIO-RK enzyme)
Other names: spreading factor; mucinase; hyaluronate lyase; hyaluronidase [but cf. EC 3.2.1.35 (hyalurononglucosaminidase) and EC 3.2.1.36 (hyaluronoglucuronidase)]; glucuronoglycosaminoglycan lyase
Class: Lyases > Carbon-oxygen lyases > Acting on polysaccharides

Reactions measured:
- Hyaluronate <-> n 3-(4-Deoxy-beta-D-gluc-4-enuronosyl)-N-acetyl-D-glucosamine
- H2O + Hyaluronate <-> n Oligosaccharide